Curated chemical-gene interactions, Comparative Toxicogenomics Database
Organism: Canis lupus familiaris

Effects on cell and tissue processes:
- the compound inhibits the reaction [[Chloroquine results in increased cytoplasmic vesicle] which results in increased lamellar body], in Madin Darby Canine Kidney Cells (PMID 21156819)
- the compound inhibits the reaction [[Chloroquine results in increased cytoplasmic vesicle] which results in increased vesicle organization], in Madin Darby Canine Kidney Cells (PMID 21156819)
- the compound affects xenobiotic transmembrane transport, in Madin Darby Canine Kidney Cells (PMID 21156819)
- [the compound affects xenobiotic transmembrane transport] which results in decreased import of Chloroquine, in Madin Darby Canine Kidney Cells (PMID 21156819)

Compound: Carbonyl Cyanide p-Trifluoromethoxyphenylhydrazone (MeSH D002259)
